Pathway figure: Editorial: Implication of oxidative, inflammatory, apoptotic and autophagy pathways in colitis
Paper: Editorial: Implication of oxidative, inflammatory, apoptotic and autophagy pathways in colitis. Hanan M. Hassan, et al. Front Pharmacol. 2023;14:1326176. PMC10755908, F1
Automatic matches of the figure's words to Homo sapiens gene names (unchecked): NR0B1, MPZ, PMP22, IL22, SOAT1, STAT1, STAT2, STAT3, STAT4, STAT6, STAT5A, STAT5B

Caption: B. fragilis facilitates colonic mucosa regeneration in colitis via motivating the STAT3 pathway induced by IL-22 from ILC3 secretion. B. fragilis promoted CLP-derived ILC3 to secrete IL-22, then motivated the STAT3 signaling pathway, hence promoting colonic mucosa proliferation and mucus secretion, inhibiting apoptosis, and altering gut microbiota in DSS-induced colitis.
